MNXR205538: reaction in the MetaNetX namespace

Reaction: 10Z-heptadecenoyl-CoA (MNXM1104006) + cholesterol (MNXM726122) = Cholest-5-En-3B-Yl (9Z-Heptadecenoate) (MNXM1560536) + CoA (MNXM727276)
Mass and charge balanced.
Compounds:
- 10Z-heptadecenoyl-CoA (MNXM1104006; chebi:180814), C38H62N7O17P3S, charge -4, SMILES CCCCCC/C=C\CCCCCCCCC(=O)SCCNC(=O)CCNC(=O)[C@H](O)C(C)(C)COP(=O)([O-])OP(=O)([O-])OC[C@H]1O[C@@H](N2C=NC3=C2N=CN=C3N)[C@H](O)[C@@H]1OP(=O)([O-])[O-]
- cholesterol (MNXM726122; chebi:16113), C27H46O, charge 0, SMILES CC(C)CCC[C@@H](C)[C@H]1CC[C@H]2[C@@H]3CC=C4C[C@@H](O)CC[C@]4(C)[C@H]3CC[C@]12C
- Cholest-5-En-3B-Yl (9Z-Heptadecenoate) (MNXM1560536; vmhM:M01454), C44H76O2, charge 0, SMILES CCCCCCCC=CCCCCCCCC(=O)OC1CCC2(C)C(=CCC3C2CCC2(C)C(C(C)CCCC(C)C)CCC32)C1
- CoA (MNXM727276; chebi:57287), C21H32N7O16P3S, charge -4, SMILES CC(C)(COP(=O)([O-])OP(=O)([O-])OC[C@H]1O[C@@H](N2C=NC3=C2N=CN=C3N)[C@H](O)[C@@H]1OP(=O)([O-])[O-])[C@@H](O)C(=O)NCCC(=O)NCCS

The same reaction in each source database:
- VMH HMR_3636: cholesterol + 10Z-Heptadecenoyl Coenzyme A => Coenzyme A + Cholest-5-En-3B-Yl (9Z-Heptadecenoate)
